EC 2.1.1.350: menaquinone C8-methyltransferase (BRENDA)
MetaCyc pathways: 7,8-dimethylmenaquinone biosynthesis; 8-methylmenaquinone biosynthesis

Hein, S.; Klimmek, O.; Polly, M.; Kern, M.; Simon, J. A class C radical S-adenosylmethionine methyltransferase synthesizes 8-methylmenaquinone (2017), Mol. Microbiol., 104, 449-462 .
Organisms: Adlercreutzia equolifaciens
Substrates and products: 2 S-adenosyl-L-methionine + menaquinone-6 + reduced flavodoxin -> S-adenosyl-L-homocysteine + L-methionine + 5'-deoxyadenosine + 8-methylmenaquinone-6 + oxidized flavodoxin
Cloning: expression in Escherichia coli BW25113 or JW5581
Names used: Aequ0025; menK; mqnK; radical SAM menaquinone methyltransferase

Eller, J.; Hein, S.; Simon, J. Significance of MccR, MccC, MccD, MccL and 8-methylmenaquinone in sulfite respiration of Wolinella succinogenes (2019), Biochim. Biophys. Acta Bioenerg., 1860, 12-21 .
Organisms: Wolinella succinogenes
Function: malfunction (deletion of mqnK in Wolinella succinogenes mccR+ cat cells abolishes 8-methylmenaquinone 6 formation)
Names used: mqnK